Target: hsa-miR-324-3p
Organism: Homo sapiens
Identifier: MIMAT0000762

Regulation collected from pathway and interaction resources:
- SOX2 (Transcription factor SOX-2) induces transcription of hsa-miR-324-3p [TransmiR; PMID 25156079]